FGF23
Organism: Homo sapiens
Protein name: Fibroblast growth factor 23

Receptors in cell-cell communication lists:
FGFR1 (Fibroblast growth factor receptor 1): listed by Baccin 2019 (via LIANA), CellCall (via LIANA), CellChatDB (via LIANA), CellChatDB v2, CellPhoneDB (via LIANA), CellTalkDB, Cellinker (via LIANA), ConnectomeDB2025, EMBRACE (via LIANA), ICELLNET v2, LIANA consensus, LRdb, NicheNet v1, NicheNet v2, OmniPath ligrecextra, Qiao 2014, Ramilowski 2015, connectomeDB2020, iTALK; FGF signalling; secreted signaling; Growth factor: FGF family; secreted ligand; literature supported; stimulation; growth factor; PMID 4393358, 25772309, 16597617, 16081635, 27879395, 22393163, 37286607, 19966287, 29342138
FGFR3 (Fibroblast growth factor receptor 3): listed by Baccin 2019 (via LIANA), CellCall (via LIANA), CellChatDB (via LIANA), CellChatDB v2, CellTalkDB, Cellinker (via LIANA), ConnectomeDB2025, EMBRACE (via LIANA), ICELLNET v2, LIANA consensus, LRdb, NicheNet v1, NicheNet v2, OmniPath ligrecextra, Ramilowski 2015, connectomeDB2020, iTALK; FGF signalling; secreted signaling; Growth factor: FGF family; secreted ligand; literature supported; predicted; stimulation; growth factor; PMID 4393358, 25772309, 16597617, 12032146, 16081635, 37286607
FGFR4 (Fibroblast growth factor receptor 4): listed by Baccin 2019 (via LIANA), CellCall (via LIANA), CellChatDB (via LIANA), CellChatDB v2, CellTalkDB, Cellinker (via LIANA), ConnectomeDB2025, EMBRACE (via LIANA), ICELLNET v2, LIANA consensus, LRdb, NicheNet v1, NicheNet v2, OmniPath ligrecextra, Ramilowski 2015, connectomeDB2020, iTALK; FGF signalling; secreted signaling; Growth factor: FGF family; secreted ligand; literature supported; stimulation; growth factor; PMID 4393358, 25772309, 16597617, 16081635, 37286607
FGFR2 (Fibroblast growth factor receptor 2): listed by Baccin 2019 (via LIANA), CellCall (via LIANA), CellTalkDB, Cellinker (via LIANA), ConnectomeDB2025, EMBRACE (via LIANA), LIANA consensus, LRdb, NicheNet v1, NicheNet v2, OmniPath ligrecextra, Ramilowski 2015, connectomeDB2020, iTALK; secreted ligand; literature supported; stimulation; growth factor; PMID 16597617, 16081635, 12032146
PHEX (Phosphate-regulating neutral endopeptidase PHEX): listed by Baccin 2019 (via LIANA), CellTalkDB, Cellinker (via LIANA), EMBRACE (via LIANA), LIANA consensus, LRdb, OmniPath ligrecextra, Ramilowski 2015, iTALK; literature supported; inhibition; growth factor; PMID 11409890
KL (Klotho): listed by CellTalkDB, ConnectomeDB2025, connectomeDB2020; secreted ligand; inferred from the human pair; PMID 30451736, 30605400
FGFR1+KL: listed by CellPhoneDB v5; Signaling by Fibroblast growth factor; ligand-receptor; PMID 25772309
PIK3CB (Phosphatidylinositol 4,5-bisphosphate 3-kinase catalytic subunit beta isoform): listed by NicheNet v1; predicted